Reaction: formate [side 1] + acetoacetate [side 2] = formate [side 2] + acetoacetate [side 1]
Mass and charge balanced. Transport between compartments.
Compounds:
- formate (MNXM39; chebi:15740), CHO2, charge -1, SMILES [H]C(=O)[O-]
- acetoacetate (MNXM729595; chebi:13705), C4H5O3, charge -1, SMILES CC(=O)CC(=O)[O-]

The same reaction in each source database:
- BiGG: Formate [cytosol] + Acetoacetate [extracellular] = Acetoacetate [cytosol] + Formate [extracellular]
- VMH: Acetoacetate [cytosol] + Formate [extracellular] => Formate [cytosol] + Acetoacetate [extracellular]

Names: Major Facilitator(MFS)
EC numbers: 2.A.1.13.1
Source identifiers: BiGG r2081, VMH r2081
MetaNetX MNXR105983
